Causal activity model. Organism: Homo sapiens.

1. dsDNA-RNA triple helix-forming chromatin adaptor activity, enabled by URS000075ADFD_9606 [direct assay: PMID 25900080]
   input: MAT2A [PMID 25900080]; Polycomb repressive complex 2.1,EZH2-RBBP7-PCL3-PALI1 variant [PMID 25900080]
   occurs in: nucleus [PMID 25900080]
   part of: regulatory ncRNA-mediated heterochromatin formation (part of cellular response to ionizing radiation) [PMID 25900080]
   indirectly negatively regulates (-) step 2 (MAT2A methionine adenosyltransferase activity) [direct assay: PMID 25900080]
2. methionine adenosyltransferase activity, enabled by MAT2A [mutant phenotype: PMID 25900080]
   occurs in: nucleus [PMID 25900080]
   part of: S-adenosylmethionine biosynthetic process [PMID 25900080]

Gene products: MAT2A, URS000075ADFD_9606

Model: PARTICL